RNASE1 (ribonuclease, RNase A family, 1 (pancreatic))
Signalling relations curated in SPIKE. Organism: Homo sapiens.

- Interacts with: RNH1 (IP) [PMID 16189514]; PDIA3 [PMID 16368681]